A biochemical reaction

Equation
Indole-3-ethanol + NADP+ <=> Indole-3-acetaldehyde + NADPH + H+

Compounds
  NADPH (C00005, C21H30N7O17P3)
  NADP+ (C00006, C21H29N7O17P3)
  H+ (C00080, H)
  Indole-3-acetaldehyde (C00637, C10H9NO)
  Indole-3-ethanol (C00955, C10H11NO)

Substrate-product pairs
  NADPH / NADP+ (RC00001)
  Indole-3-acetaldehyde / Indole-3-ethanol (RC00087)

Pathways
  Tryptophan metabolism (map00380)

The reaction described above: indole-3-ethanol:NADP+ oxidoreductase
KEGG reaction R02680

Enzymes
  indole-3-acetaldehyde reductase (NADPH) (EC 1.1.1.191)

Cross-references
  RHEA: 17040
